RHEA:17493: glycerol dehydrogenase (acceptor)

Enzyme classification: EC 1.1.99.22, glycerol dehydrogenase (acceptor)
Equation: glycerol + A = dihydroxyacetone + AH2
Participants:
- glycerol: CHEBI:17754; formula C3H8O3, charge 0; SMILES OCC(O)CO
- A [hydrogen acceptor]: CHEBI:13193; formula R, charge 0; SMILES *
- dihydroxyacetone: CHEBI:16016; formula C3H6O3, charge 0; SMILES O=C(CO)CO
- AH2 [hydrogen donor]: CHEBI:17499; formula H2R, charge 0; SMILES [H]*[H]
Reaction SMILES (left to right): OCC(O)CO.*>>O=C(CO)CO.[H]*[H]
Status: approved, chemically balanced.
Gene Ontology function: GO:0047955 glycerol dehydrogenase (acceptor) activity
Cross-references: MetaCyc GLYCEROL-DEHYDROGENASE-ACCEPTOR-RXN; KEGG R01045
Comment: Published in Ameyama, M., Shinagawa, E., Matsushita, K. and Adachi, O. "Solubilization, purification and properties of membrane-bound glycerol dehydrogenase from Gluconobacter industrius." Agric. Biol. Chem. 49 (1985) 1001–1010.
General form of 2 reaction(s):
- glycerol + NADP(+) = dihydroxyacetone + NADPH + H(+) (RHEA:12753)
- glycerol + NAD(+) = dihydroxyacetone + NADH + H(+) (RHEA:13769)

Enzymes curated in Swiss-Prot (4 proteins, 2 organisms):
- Gluconobacter oxydans (strain 621H) (Gluconobacter suboxydans): sldA, Glycerol dehydrogenase large subunit (Q70JN9); sldB, Glycerol dehydrogenase small subunit (Q70JP0)
- Gluconobacter thailandicus: sldA, Glycerol dehydrogenase large subunit (Q8KIL1); sldB, Glycerol dehydrogenase small subunit (Q8L1D5)

Literature: PMID:12686146
